# 2-Hydroxy-3-carboxybenzalpyruvate + H2O <=> 3-Formylsalicylic acid + Pyruvate
KEGG reaction R06923

[Equation]
2-Hydroxy-3-carboxybenzalpyruvate + H2O <=> 3-Formylsalicylic acid + Pyruvate

[Compounds]
* H2O (C00001, H2O)
* Pyruvate (C00022, C3H4O3)
* 2-Hydroxy-3-carboxybenzalpyruvate (C14095, C11H8O6)
* 3-Formylsalicylic acid (C14096, C8H6O4)

[Substrate-product pairs]
* 2-Hydroxy-3-carboxybenzalpyruvate / 3-Formylsalicylic acid (RC00924)
* Pyruvate / 2-Hydroxy-3-carboxybenzalpyruvate (RC00936)

[Pathways]
* Naphthalene degradation (map00626)
* Microbial metabolism in diverse environments (map01120)

[Enzymes]
* (EC 4.2.1.-)

[Comment]
* 2-hydroxy-3-carboxy-benzalpyruvate hydratase-aldolase
